Ortholog: dolichol-phosphate mannosyltransferase
KEGG ortholog K00721
Symbol: DPM1
EC: 2.4.1.83

Reactions catalysed:
  GDP-mannose + Dolichyl phosphate <=> GDP + Dolichyl phosphate D-mannose (R01009)

Pathways:
  N-Glycan biosynthesis (map00510)
  Metabolic pathways (map01100)

Diseases:
  Congenital disorders of glycosylation type I (H00118)

Functional classification:
  KEGG Orthology (KO) > Brite Hierarchies > Protein families: metabolism > Glycosyltransferases
  Enzymes > 2. Transferases > 2.4  Glycosyltransferases > 2.4.1  Hexosyltransferases > 2.4.1.83  dolichyl-phosphate beta-D-mannosyltransferase
  Glycosyltransferases > N-Glycan biosynthesis > Dol-P-Man biosyntheisis
  Glycosyltransferase reactions [br08203.html] > Mannosyltransferase reactions

Genes in model organisms:
  Homo sapiens (human): DPM1
  Mus musculus (house mouse): Dpm1
  Drosophila melanogaster (fruit fly): Dpm1
  Caenorhabditis elegans (nematode): dpm-1
  Saccharomyces cerevisiae (budding yeast): DPM1
  Arabidopsis thaliana (thale cress): DPMS1
  Rattus norvegicus (rat): Dpm1
  Danio rerio (zebrafish): dpm1
  Schizosaccharomyces pombe (fission yeast): dpm1
  Oryza sativa japonica (Japanese rice): 4334626
  Synechocystis sp. PCC 6803: sll1004, dpm1

Cross-references:
  COG: COG0463
  GO: 0004582
  CAZy: GT2

References:
  Orlean P et al. Cloning and sequencing of the yeast gene for dolichol phosphate mannose synthase, an essential protein. J Biol Chem 263:17499-507 (1988) PMID:3053713
